Pathways for synthesis of adrenal steroids
Structural analysis of the evolution of steroid specificity in the mineralocorticoid and glucocorticoid receptors. Michael E Baker, et al. BMC Evol Biol. 2007;7:24-24. PMC1805736, F6

Pathways for synthesis of adrenal steroids. Aldosterone is at the end of the pathway, in contrast to progesterone and deoxycorticorticosterone, which are near the beginning.

Possible Homo sapiens genes, matched automatically to the figure's text: CYP11A1, CYP11B1, CYP17A1, CYP11B2
